Pathway figure: Lineage-specific positive selection in the naked mole rat BRCA1/FANC pathway
Paper: Molecular adaptation of telomere associated genes in mammals. Claire C Morgan, et al. BMC Evol Biol. 2013;13:251-251. PMC3833184, F3
Automatic matches of the figure's words to Homo sapiens gene names (unchecked): BRCA1, FANCA, BRCA2, FANCG, FANCF, RAD51, FANCC, FANCE, FANCD2

Caption: Lineage-specific positive selection in the naked mole rat BRCA1/FANC pathway. (A) The BRCA1/FANC pathway with genes under positive selection in naked mole rat denoted by a star. (B) Is a graphic of the BRCA1 protein from position 1 to 1853 on the x-axis. Positively selected sites (red dots) from naked mole rat were mapped to model sequence (from human). The posterior probability for each site is given on the y-axis. Functional information extracted from the human entry in swissport is colour coded as follows: blue regions represent (i) Zinc Finger, (ii) Interaction region with PALB2, (iii) BRCT1 domain, and (iv) BRCT2 domain while purple vertical lines are cancer causing natural variants.
